LINC02027 (Homo sapiens): relations recorded in Comparative Toxicogenomics Database

LINC02027 is affected by N-Nitrosopyrrolidine [PMID 32234424]; O-methyleugenol [PMID 32234424]; benzo[a]pyrene [PMID 32234424].